A compound

## Properties
- Formula: C30H48O
- Exact mass: 424.3705
- Mol weight: 424.70

The compound described above: Glutinone
KEGG compound C16967
Also called: Alnusenone

## Cross-references
- CAS: 508-09-8
- PubChem: 96023453
- ChEBI: 80831
- KNApSAcK: C00023791
- J-GLOBAL: J12.221A
